Protein: MGMT (O-6-methylguanine-DNA methyltransferase)
Species: Homo sapiens
Database: PhosphoSitePlus regulatory sites
Protein type: Apoptosis; DNA repair, damage; EC 2.1.1.63; METHYLTRANSFERASE; Methyltransferase; Nuclear receptor co-regulator
UniProt: P16455

Modified sites with a known effect (1):
- K165 ubiquitylation: YSGGLAVkEWLLAHE | domain DNA_binding_1 | function: protein degradation | note: mutation of this site induces resistance to BG+BCNU chemotherapy by degradation inducing resynthesis of MGMT | PMID 12036916
